Organisms with evidence: Solanum lycopersicum
Source: PlantCyc 17.0

Reaction steps:
1. gentisate + UDP-α-D-xylose => gentisate 5-O-β-D-xylopyranoside + UDP + H+ (EC 2.4.1)
   enzyme: gentisate 5-O-β-D-xylosyltransferase [Solanum lycopersicum], encoded by gtsatom; activated by salicylate, gentisate; evidence: PMID 20729481. Note: The cDNA encoding for a putative gentisate 5-O-β-D-xylosyltransferase was identified in Solanum lycopersicum by means of a comparative sequence analysis of glycosyltransferases known to be involved in glycosylating phenylpropanoids. The cDNA was recombinant expressed in Pichia pastoris and purified to homogeneity. Both the recombinant protein and protein purified from its native host, i.e. Solanum lycopersicum displayed very specific substrate affinities towards UDP-α-D-xylose as glycoside donor and gentisate as glycoside acceptor forming the respective gentisate 5-O-β-D-xylopyranoside in the process. The expression profile of the gene (gtsatom) encoding for the gentisate 5-O-β-D-xylosyltransferase followed the activity pattern of the enzyme and also responded accordingly to the treatment with pathogens, e.g. the citrus exocortis viroid (CEVd) and tomato mosaic virus (ToMV), which cause systemic non-necrotizing infections (compatible interaction) in tomato. A similar enhancing effect for both gene expression and enzyme activity was observed when either salicylate or gentisate was exogenously administered. The enzymatic production of gentisate 5-O-β-D-xylopyranoside was unchanged after wounding, (-)-jasmonate treatment and incompatible interactions. A protein model for the gentisate 5-O-β-D-xylosyltransferase (gtsatom) showed the possession of the consensus sequence PSPG typical for specialized product glycosyltransferases and was in high accordance with glycosyltransferases of the Family-1 Glycosyltransferases. The observed high substrate specificity may lie in the construction of the C-terminal domain which contains a narrow grove for the sugar donor from which interactions with the PSPG motif are executed.

Genes (1): gtsatom

This is the pathway gentisate 5-O-β-D-xylopyranoside biosynthesis

Identifier: PWY18C3-20
Pathway class: Benzenoids Biosynthesis
Expected taxonomic range: Solanaceae
References: PMID 15012275, 17904410, 16039901, 16602950, 12712338, 16321412, 19866456, 16214386, 15241472, 16669774, 16331468, 20729481

Summary:
Plants and pathogens interact via a complex network of recognition, signaling and response. Resistance built up as the result of an infection is part of the defense arsenal plants have at their disposal. Usually, the resistance is very specific towards the respective pathogen and can be classified as either incompatible or compatible interactions. The former interaction provides protection and avoids infection while the latter allows the pathogen to invade and spread throughout the plant [PMID 15012275]. Plants use signaling molecules such as salicylate [PMID 17904410], (-)-jasmonate [PMID 16039901] or ethylene [PMID 16602950] to communicate pathogen attacks within and between species and to trigger a corresponding defense response. Incompatible host-pathogen interactions with salicylate as signaling molecule have been intensively investigated [PMID 17904410] while compatible host-pathogen interactions are less well understood [PMID 12712338]. In general, hydroxylated benzoates such as salicylate and gentisate accrue in plants as glycoconjugates, most typically linked with molecule(s) of β-D-glucopyranose. In tomato gentisate has been shown to accumulate exclusively as gentisate 5-O-β-D-xylopyranoside [PMID 16321412] which represents the chief metabolite that accumulates upon viroid infections in this species [PMID 19866456]. Glycosylation has been recognized as the most common biochemical modification within the class of specialized metabolites conferring beneficial properties like stabilization, better solubility, exerting control over hormones and signaling molecules and detoxifying xenobiotica [PMID 16214386]. It also has been proposed to play a crucial role in regulating cellular homeostasis in plants where a great number of glycosyltransferases with more or less specificity target and biochemically convert metabolites from a vast array of diverse compound classes [PMID 15241472, 16669774]. In a number of plants, amongst them cultivated tomato, gentisate accumulates at a higher level than salicylate when exposed to compatible infections and has been proposed to act as an facilitator in compatible interactions. Both hydroxybenzoates are then fast converted to glycosides, with gentisate 5-O-β-D-xylopyranoside being the major glycoconjugate found in tomato. Gentisate itself has been reported as a very effective fungicide whereas its 5-O-β-D-xyloside appears to be involved in systemic, non-necrotizing infections of tomato plants [PMID 16331468]. The cDNA encoding for a gentisate 5-O-β-D-xylosyltransferase was identified in Solanum lycopersicum, cloned and recombinant expressed in Pichia pastoris. When subjected to biochemical assays the protein, i.e. gentisate 5-O-β-D-xylosyltransferase displayed very specific substrate affinities towards UDP-α-D-xylose as glycoside donor and gentisate as glycoside acceptor forming the respective gentisate 5-O-β-D-xylopyranoside in the process [PMID 20729481]. The expression profile of the respective gene (gtsatom) followed the activity pattern of the enzyme and also responded accordingly to the treatment with pathogens, e.g. the citrus exocortis viroid (CEVd) and tomato mosaic virus (ToMV). Interestingly, a similar enhancing effect for both gene expression and enzyme activity was observed when either salicylate or gentisate was exogenously administered. However, wounding, (-)-jasmonate treatment and incompatible interactions had no effect on gene expression and enzyme activity supporting the involvement of the formed gentisate 5-O-β-D-xylopyranoside in compatible pathogen infections [PMID 20729481].
